Pathway: gluconeogenesis
Organism: Photorhabdus laumondii subsp. laumondii (strain DSM 15139 / CIP 105565 / TT01) (Photorhabdus luminescens subsp. laumondii)

Class: Carbohydrate biosynthesis

Member: Fructose-1,6-bisphosphatase class 1, gene fbp (plu4550), UniProt Q7MYW6, EC 3.1.3.11
  beta-D-fructose 1,6-bisphosphate + H2O = beta-D-fructose 6-phosphate + phosphate [RHEA:11064]
  Cofactors: Mg(2+)
  Location: Cytoplasm
  Evidence for the pathway: by sequence model
Member: Phosphoenolpyruvate carboxykinase (ATP), gene pckA (plu0100), UniProt Q7NA45, EC 4.1.1.49
  oxaloacetate + ATP = phosphoenolpyruvate + ADP + CO2 [RHEA:18617]
  Cofactors: Mn(2+)
  Location: Cytoplasm
  Evidence for the pathway: by sequence model
Member: Glucose-6-phosphate isomerase, gene pgi (plu4379), UniProt Q7MZB4, EC 5.3.1.9
  alpha-D-glucose 6-phosphate = beta-D-fructose 6-phosphate [RHEA:11816]
  Location: Cytoplasm
  Function: Catalyzes the reversible isomerization of glucose-6-phosphate to fructose-6-phosphate.
  Evidence for the pathway: by sequence model
Member: Triosephosphate isomerase, gene tpiA (plu4772), UniProt Q7MYB3, EC 5.3.1.1
  D-glyceraldehyde 3-phosphate = dihydroxyacetone phosphate [RHEA:18585]
  Location: Cytoplasm
  Function: Involved in the gluconeogenesis. Catalyzes stereospecifically the conversion of dihydroxyacetone phosphate (DHAP) to D-glyceraldehyde-3-phosphate (G3P).
  Evidence for the pathway: by sequence model
